# Adm
Organism: Rattus norvegicus
Protein name: Pro-adrenomedullin

Receptors in cell-cell communication lists:
Calcr (Calcitonin receptor): listed by ConnectomeDB2025; inferred from the human pair; PMID 12565884
Calcrl (Calcitonin gene-related peptide type 1 receptor): listed by ConnectomeDB2025; PMID 7592696, 9620797
Mrgprb3: listed by ConnectomeDB2025; inferred from the human pair; PMID 15823563, 16111673
Ramp1 (Receptor activity-modifying protein 1): listed by ConnectomeDB2025; inferred from the human pair; PMID 30139742
Ramp2 (Receptor activity-modifying protein 2): listed by ConnectomeDB2025; inferred from the human pair; PMID 10342881, 12565884, 15692146, 30139742, 9620797
Ramp3 (Receptor activity-modifying protein 3): listed by ConnectomeDB2025; inferred from the human pair; PMID 12565884, 14712479, 15692146, 27013657, 30139742